Organism: Escherichia coli K-12 MG1655
Location: Cell inner membrane; Multi-pass membrane protein
General function: Energy production and conversion
Specific function: A possible function for this protein is to guide the assembly of the membrane sector of the ATPase enzyme complex

## Metabolites
Adenosine triphosphate; ADP; Hydrogen ion; Phosphate; Water

## Gene Ontology
Component: macromolecular complex; protein complex; proton-transporting ATP synthase complex, coupling factor F(o); proton-transporting two-sector ATPase complex, proton-transporting domain
Function: cation transmembrane transporter activity; hydrogen ion transmembrane transporter activity; inorganic cation transmembrane transporter activity; ion transmembrane transporter activity; monovalent inorganic cation transmembrane transporter activity; substrate-specific transmembrane transporter activity; transmembrane transporter activity; transporter activity
Process: ATP biosynthetic process; ATP synthesis coupled proton transport; cellular nitrogen compound metabolic process; metabolic process; nitrogen compound metabolic process; nucleobase, nucleoside and nucleotide metabolic process; nucleobase, nucleoside, nucleotide and nucleic acid metabolic process; nucleoside phosphate metabolic process; nucleotide metabolic process; purine nucleoside triphosphate biosynthetic process; purine nucleotide biosynthetic process; purine nucleotide metabolic process; purine ribonucleoside triphosphate biosynthetic process

## References
PMID 9278503, PMID 7686882, PMID 15919996, PMID 6327640, PMID 6272190, PMID 16738553, PMID 6301339, PMID 6215041, PMID 6278247, PMID 6318052, PMID 2136739, PMID 6395859, PMID 6206892

Protein: ATP synthase protein I (atpI, b3739, UniProt P0ABC0)